EC 4.2.1.62: 5alpha-Hydroxysteroid dehydratase (BRENDA)
Reaction: 5alpha-Ergosta-7,22-diene-3beta,5-diol = ergosterol + H2O
Class: Lyases > Carbon-oxygen lyases > Hydro-lyases
Synonyms: 5alpha-Hydroxysterol dehydase, Dehydratase, 5alpha-hydroxysterol

Protein:
- Saccharomyces cerevisiae [Topham 1970, Topham 1972, Topham 1967]

Reaction and mechanism:
- 5alpha-Ergosta-7,22-diene-3beta,5-diol = ergosterol + H2O (mechanism); Saccharomyces cerevisiae [Topham 1972]

Natural substrates and products:
- 5alpha-Ergosta-7,22-diene-3beta,5alpha-diol -> ? (sterol biosynthesis); Saccharomyces cerevisiae [Topham 1967]

Substrates and products:
- 5alpha,8alpha-Epidioxyergosta-6,22-diene-3beta-ol -> Ergosterol + H2O; Saccharomyces cerevisiae [Topham 1972]
- 5alpha-Ergosta-7,22-diene-3beta,5alpha-diol -> Ergosterol + H2O; Saccharomyces cerevisiae [Topham 1970, Topham 1972, Topham 1967]

Activators (+):
- no requirement; Saccharomyces cerevisiae [Topham 1970, Topham 1972, Topham 1967]

KM:
- 0.17 mM for 5alpha-Ergosta-7,22-diene-3beta,5alpha-diol; Saccharomyces cerevisiae [Topham 1972]

Specific activity:
- 0.121 µmol/min/mg; Saccharomyces cerevisiae [Topham 1970]

Localisation:
- microsome; Saccharomyces cerevisiae [Topham 1967]
- soluble; Saccharomyces cerevisiae [Topham 1967]

Post-translational modification:
- side-chain modification (phospholipid associated with active enzyme, removal by digestion with phospholipase A does not reduce the activity); Saccharomyces cerevisiae [Topham 1970]

pH optimum:
- 7.4 (enzyme assay at); Saccharomyces cerevisiae [Topham 1970, Topham 1972]

Temperature optimum:
- 37 °C (enzyme assay at); Saccharomyces cerevisiae [Topham 1970, Topham 1972]

Storage:
- -20°C, 0.4 M potassium phosphate buffer, pH 7.4, 10 mM 2-mercaptoethanol, 2 weeks, no loss of activity; Saccharomyces cerevisiae [Topham 1970]

References:
[Topham 1970] Topham, R.W.; Gaylor, J.L. Isolation and purification of 5alpha-hydroxysterol dehydrase of yeast (1970), J. Biol. Chem., 245, 2319-2327.
[Topham 1972] Topham, R.W.; Gaylor, J.L. Further characterization of the 5alpha-hydroxysterol dehydrase of yeast (1972), Biochem. Biophys. Res. Commun., 47, 180-186.
[Topham 1967] Topham, R.W.; Gaylor, J.L. Anaerobic formation of ergosterol from a 5alpha-hydroxysterol by cell-free preparations of yeast (1967), Biochem. Biophys. Res. Commun., 27, 644-649.